Reaction: CMP + alpha-Kdo-(2->4)-alpha-Kdo-(2->6)-lipid IVA (P. gingivalis) + 3 H(+) = alpha-Kdo-(2->6)-lipid IVA (P. gingivalis) + CMP-3-deoxy-alpha-D-manno-octulosonic acid
Mass and charge balanced.
Compounds:
- CMP (MNXM1103302; chebi:60377), C9H12N3O8P, charge -2, SMILES NC1=NC(=O)N([C@@H]2O[C@H](COP(=O)([O-])[O-])[C@@H](O)[C@H]2O)C=C1
- alpha-Kdo-(2->4)-alpha-Kdo-(2->6)-lipid IVA (P. gingivalis) (MNXM1132812; metacycM:CPD-24239), C93H166N2O37P2, charge -6, SMILES CCCCCCCCCCCCC[C@@H](O)CC(=O)O[C@H]1[C@H](O)[C@@H](CO[C@@H]2O[C@H](CO[C@]3(C(=O)[O-])C[C@@H](O[C@]4(C(=O)[O-])C[C@@H](O)[C@@H](O)[C@@H]([C@H](O)CO)O4)[C@@H](O)[C@@H]([C@H](O)CO)O3)[C@@H](OP(=O)([O-])[O-])[C@H](OC(=O)C[C@H](O)CCCCCCCCCC(C)C)[C@H]2NC(=O)C[C@H](O)CCCCCCCCCCCC(C)C)O[C@H](OP(=O)([O-])[O-])[C@@H]1NC(=O)C[C@H](O)CCCCCCCCCCCC(C)C
- H(+) (MNXM1; mnx:PROTON), H, charge 1, SMILES [H+]
- alpha-Kdo-(2->6)-lipid IVA (P. gingivalis) (MNXM1132811; metacycM:CPD-24238), C85H155N2O30P2, charge -5, SMILES CCCCCCCCCCCCC[C@@H](O)CC(=O)O[C@H]1[C@H](O)[C@@H](CO[C@@H]2O[C@H](CO[C@]3(C(=O)[O-])C[C@@H](O)[C@@H](O)[C@@H]([C@H](O)CO)O3)[C@@H](OP(=O)([O-])[O-])[C@H](OC(=O)C[C@H](O)CCCCCCCCCC(C)C)[C@H]2NC(=O)C[C@H](O)CCCCCCCCCCCC(C)C)O[C@H](OP(=O)([O-])[O-])[C@@H]1NC(=O)C[C@H](O)CCCCCCCCCCCC(C)C
- CMP-3-deoxy-alpha-D-manno-octulosonic acid (MNXM1364524; chebi:18014), C17H26N3O15P, charge 0, SMILES NC1=NC(=O)N([C@@H]2O[C@H](COP(=O)(O)O[C@]3(C(=O)O)C[C@@H](O)[C@@H](O)[C@@H]([C@H](O)CO)O3)[C@@H](O)[C@H]2O)C=C1

The same reaction in each source database:
- MetaCyc: CMP-3-deoxy-beta-D-manno-octulosonate + alpha-Kdo-(2->6)-lipid IVA (P. gingivalis) => alpha-Kdo-(2->4)-alpha-Kdo-(2->6)-lipid IVA (P. gingivalis) + CMP + H+

Names: (Kdo)-lipid IVA 3-deoxy-D-manno-octulosonic acid transferase
EC numbers: 2.4.99.13 ((Kdo)-lipid IVA 3-deoxy-D-manno-octulosonic acid transferase)
Source identifiers: MetaCyc RXN-22249
MetaNetX MNXR193767
